Nrip1, nuclear receptor interacting protein 1 (Mus musculus)
============================================================

Lipid-related gene in the LIPID MAPS Proteome Database (LMP004430). Gene ID 268903. UniProt Q8CBD1.

Synonyms: 6030458L20Rik; 8430438I05Rik; 9630050P12; AA959574; AW456757; RIP140
Map Location: 16 C3.1 16
Function: Modulates transcriptional repression by nuclear hormone receptors such as NR2C1, thyroid hormone receptor and retinoic acid receptor/RARA. Essential for cumulus expansion and follicle rupture during ovulation. Also controls the balance between fat accumulation and energy expenditure. Positive regulator of the circadian clock gene expression: stimulates transcription of ARNTL/BMAL1, CLOCK and CRY1 by acting as a coactivator for RORA and RORC. {ECO:0000269 PubMed:10531331, ECO:0000269 PubMed:11100122, ECO:0000269 PubMed:15130509, ECO:0000269 PubMed:15155905, ECO:0000269 PubMed:15919748, ECO:0000269 PubMed:21628546, ECO:0000269 PubMed:9774688}.
Ptm: Acetylation abolishes interaction with CTBP1. Phosphorylation enhances interaction with YWHAH (By similarity). Acetylation regulates its nuclear translocation and corepressive activity. {ECO:0000250 UniProtKB:P48552, ECO:0000269 PubMed:15846843, ECO:0000269 PubMed:15879431}.
Subcellular Location: Nucleus .
Subunit: Interacts with CTBP1, CTBP2, ERS1, HDAC1, HDAC2, HDAC5, HDAC6, NR2C2, NR3C1, NR3C2, YWHAH, JUN and FOS. Found in a complex with both NR3C1 and YWHAH (By similarity). Interacts with NR2C1 (sumoylated form and via the ligand-binding domain); the interaction results in promoting the repressor activity of NR2C1. Interacts with RARA and RXRB homodimers and RARA/RXRB heterodimers in the presence of ligand. Interacts with HDAC1 and HDAC3 via its N-terminal domain. Interacts with ZNF366 (By similarity). Interacts with RORA. {ECO:0000250 UniProtKB:P48552, ECO:0000269 PubMed:21628546}.
Tissue Specificity: Expressed in the embryonic placenta. In the adult, expression is strong in the testis and brain. Also expressed at a high level in the white adipose tissue. Expressed constantly but at a weaker level in the adult heart, lung, stomach and kidney. Expressed moderately in the skeletal muscle. Expressed at a low level in the adult spleen, liver and brown adipose tissue. Expressed in the ovary at a high level in granulosa cells and at a lower level in the thecal and interstitial compartments. {ECO:0000269 PubMed:11100122, ECO:0000269 PubMed:15155905, ECO:0000269 PubMed:9774688}.
GO function: histone deacetylase binding (IPI); receptor binding (IPI); retinoic acid receptor binding (IPI); retinoid X receptor binding (IPI); transcription coactivator activity (IEA); transcription corepressor activity (IDA)
GO process: lipid storage (IMP); negative regulation of transcription from RNA polymerase II promoter (IDA); ovarian follicle rupture (IMP); ovulation (IMP); positive regulation of transcription from RNA polymerase II promoter (IEA); regulation of transcription from RNA polymerase II promoter (IDA); transcription, DNA-templated (IEA)
GO component: cell junction (IEA); histone deacetylase complex (IPI); nuclear speck (IDA); nucleus (IDA)
Domains: Nuclear receptor-interacting protein 1